WDR4: pathway-derived functional interactions
Reactome functional interaction network. Organism: Homo sapiens.

WDR4 is acted on by [expression control] MYC, TAF1.
WDR4 is functionally linked, without direction, to [same complex] METTL1.